Pathways for generating cellular energy
The nuclear and mitochondrial genomes need to tango. How is their dance synchronized during development?. Justin C St. John, et al. NAR Mol Med. 2026 Jan;3(1). PMC12797316, F1

Pathways for generating cellular energy. The process of glycolysis converts 2 mol of glucose into 4 mol of ATP. This is the pathway primarily used by fast replicating cells as they require rapid but low levels of ATP. The cell types would include embryonic cells, embryonic stem cells, tumour-initiating cells, and blood cells. Glycolysis also produces substrates, such as pyruvate and NADH, which enter the mitochondrion. Pyruvate is broken down by β-oxidation and the citric acid cycle to produce NADH and FADH2. They enter the ETC as electron donors to promote the generation of higher levels of ATP through the biochemical process of OXPHOS. This results in 34–38 molecules of ATP being generated from the original investment of 2 mol of glucose. Heart, muscle and brain cells are primary users of OXPHOS as they prefer greater levels ATP production over prolonged periods of time
